Pathway figure: Current understanding of the cGAS-STING signaling pathway: Structure, regulatory mechanisms, and related diseases
Paper: Current understanding of the cGAS-STING signaling pathway: Structure, regulatory mechanisms, and related diseases. Jing Pan, et al. Zool Res. 2023 Jan 18;44(1):183-218. PMC9841179, F3
Automatic matches of the figure's words to Homo sapiens gene names (unchecked): CGAS, TBK1, IRF3
Automatic matches of the figure's words to Mus musculus gene names (unchecked): Cgas, Tbk1, Irf3

Caption: Cytoplasmic cGAS-STING signaling and nuclear cGAS function
